# D(1B) dopamine receptor (gene DRD5, UniProt Q95137, BMDBP02696)

Organism: Bos taurus
Type: enzyme
Specific function: Dopamine receptor whose activity is mediated by G proteins which activate adenylyl cyclase.

## Associated metabolites
Dopamine